# DHCR7
Organism: Homo sapiens
Identifier: Q9UBM7
Protein name: 7-dehydrocholesterol reductase

Regulation collected from pathway and interaction resources:
1. DHCR24 (Delta(24)-sterol reductase) activates DHCR7 [SIGNOR; PMID 25637936]
2. HIF1A (Hypoxia-inducible factor 1-alpha) regulates transcription of DHCR7 [HTRIdb; PMID 19828020]
3. RUNX2 (Runt-related transcription factor 2) induces transcription of DHCR7 [ExTRI, NTNU.Curated; PMID 19342447]
4. SP1 (Transcription factor Sp1) induces transcription of DHCR7 [ExTRI, TFactS; PMID 11279217]
5. SREBF1 (Sterol regulatory element-binding protein 1) induces transcription of DHCR7 [ENCODE-proximal, ReMap, TFactS, DoRothEA confidence D; PMID 11279217]
6. Binding partners, no direction known: FADS1 [InnateDB, SPIKE; PMID 17353931, 17145710]

Intercellular roles and location: intracellular, transmembrane